galactosyl-(glucosyl)3-(heptosyl)4-Kdo2-lipid A-bisphosphate-phosphoethanolamine (cpd35019) in ModelSEED biochemistry

formula C164H289N3O92P5, charge -9, mass 4133.115; SMILES CCCCCCCCCCCCCC(=O)O[C@H](CCCCCCCCCCC)CC(=O)O[C@@H]1[C@@H](NC(=O)C[C@@H](CCCCCCCCCCC)OC(=O)CCCCCCCCCCC)[C@H](OC[C@H]2O[C@H](OP(=O)([O-])[O-])[C@H](NC(=O)C[C@H](O)CCCCCCCCCCC)[C@@H](OC(=O)C[C@H](O)CCCCCCCCCCC)[C@@H]2O)O[C@H](CO[C@]2(C(=O)[O-])C[C@@H](O[C@]3(C(=O)[O-])C[C@@H](O)[C@@H](O)[C@@H]([C@H](O)CO)O3)[C@@H](O[C@H]3O[C@H]([C@@H](O)CO)[C@@H](OP(=O)([O-])OP(=O)([O-])OCC[NH3+])[C@H](O[C@@H]4O[C@H]([C@H](O)CO[C@H]5O[C@H]([C@@H](O)CO)[C@@H](O)[C@H](O)[C@@H]5O)[C@@H](OP(=O)([O-])[O-])[C@H](O[C@H]5O[C@H](CO[C@H]6O[C@H](CO)[C@H](O)[C@H](O)[C@H]6O)[C@@H](O)[C@H](O[C@H]6O[C@H](CO)[C@@H](O)[C@H](O)[C@H]6O[C@H]6O[C@H](CO[C@H]7O[C@H]([C@@H](O)CO)[C@@H](O)[C@H](O)[C@@H]7O)[C@@H](O)[C@H](O)[C@H]6O)[C@H]5O)[C@@H]4O)[C@@H]3O)[C@@H]([C@H](O)CO)O2)[C@H]1OP(=O)([O-])[O-]; InChIKey FZCDNPLWRSBPTA-AUDZSQHPSA-E

Synonyms: lipid A-core oligosaccharide phosphoethanolamine (hep I); lipid A-core-phosphoethanolamine (hep I); phosphoethanolamine modifed Lipid A

MetaCyc CPD-15238

Formed in:
- H+ + lipid A-core + L-1-PHOSPHATIDYL-ETHANOLAMINE <=> 1,2-Diacyl-sn-glycerol + galactosyl-(glucosyl)3-(heptosyl)4-Kdo2-lipid A-bisphosphate-phosphoethanolamine (rxn46908)
- H+ + L-1-PHOSPHATIDYL-ETHANOLAMINE + core oligosaccharide-lipid A (E. coli K-12 core type) (no GlcNAc) <=> 1,2-Diacyl-sn-glycerol + galactosyl-(glucosyl)3-(heptosyl)4-Kdo2-lipid A-bisphosphate-phosphoethanolamine (rxn59729)